Organism: Homo sapiens

## Subunits
Proliferating cell nuclear antigen (PCNA, UniProt P12004)
DNA polymerase delta catalytic subunit (POLD1, UniProt P28340), EC 2.7.7.7. Possesses two enzymatic activities: DNA synthesis (polymerase) and an exonucleolytic activity that degrades single stranded DNA in the 3'- to 5'-direction. Required with its accessory proteins (proliferating cell nuclear antigen (PCNA) and replication factor C (RFC) or activator 1) for leading strand synthesis. Also involved in completing Okazaki fragments initiated by the DNA polymerase alpha/primase complex.
DNA polymerase delta subunit 2 (POLD2, UniProt P49005), EC 2.7.7.7. The function of the small subunit is not yet clear.
DNA polymerase delta subunit 3 (POLD3, UniProt Q15054). Required for optimal DNA polymerase delta activity
DNA polymerase delta subunit 4 (POLD4, UniProt Q9HCU8). Required for optimal DNA polymerase delta activity. May contribute to PCNA-dependent activity of DNA polymerase delta.

Enzyme or complex: PCNA-DNA polymerase delta complex